DHX9 (Homo sapiens): relations recorded in Comparative Toxicogenomics Database
This database curates links between chemicals and genes. Its gene-to-gene pairs are inferred by rule, often only because both genes are linked to the same chemical, so the cited papers may not show a direct effect.

DHX9 has its expression controlled by NOG [PMID 27188386].
DHX9 has its state changed by OGA.
DHX9 is affected by 1-chloro-2,4-dinitrobenzene [PMID 29267982]; 17beta-estradiol [PMID 16514628, 20823114]; 2-methylcholine [PMID 21179406]; 3',5'-cyclic UMP; 4,4'-sulfonyldiphenol [PMID 31601247, 34186270]; 5-azacytidine [PMID 20823114]; AM-251 [PMID 16500647]; CGP 52608 [PMID 28238834]; Copper [PMID 20971185]; FR900359 [PMID 37730182]; Resveratrol [PMID 23557933]; Vitamin E [PMID 19244175]; acrolein [PMID 32699268]; afimoxifene [PMID 16514628]; aflatoxin B1 [PMID 27153756]; alpha-pinene [PMID 32699268]; atrazine [PMID 22378314, 31315571]; benzo[a]pyrene [PMID 27901495]; benzo[a]pyrene diol epoxide I [PMID 20018196, 26238291]; bisphenol A [PMID 37567409]; bisphenol F [PMID 34186270]; bucladesine [PMID 20823114]; chloromethylisothiazolinone [PMID 29267982]; cobalt dichloride [PMID 19320972]; cyclosporin A [PMID 25562108].
DHX9 is affected by cypermethrin [PMID 36063984]; diethylstilbestrol [PMID 36621641]; dorsomorphin [PMID 27188386]; enzyme inhibitor [PMID 23301498]; ethyl methanesulfonate [PMID 23649840]; fulvestrant [PMID 16514628]; geldanamycin [PMID 26705709]; gemcitabine [PMID 17039268]; hydrogen peroxide [PMID 20044591]; ivermectin [PMID 32959892]; ketoconazole [PMID 36621641]; lead(0) [PMID 28903495]; medroxyprogesterone acetate [PMID 20823114]; menadione [PMID 20044591]; methylmercury chloride [PMID 26272509]; methylparaben [PMID 31745603]; ozone [PMID 32699268, 35430440]; piroxicam [PMID 21858171]; raloxifene hydrochloride [PMID 16514628]; ribonucleotide; sodium arsenite [PMID 34032870]; tert-butyl hydroperoxide [PMID 15336504]; thimerosal [PMID 27188386]; trichostatin A [PMID 26272509, 27188386]; tunicamycin [PMID 22378314].
DHX9 is affected by ursodeoxycholic acid [PMID 18422935]; valproic acid [PMID 23179753, 27188386, 29154799]; volatile organic compound [PMID 32699268]; vorinostat [PMID 27188386].
DHX9 is in a complex with RORA.